Reaction: MICAL-3 + O-Phosphocholine-Rab1b-mantGppNHp <-> Enzyme-ligand complex (SABIO-RK)

Homo sapiens: enzyme, MICAL3 (Q7RTP6), RAB1B (Q9H0U4), MICAL3 (Q7RTP6), RAB1B (Q9H0U4). Source: Reversible phosphocholination of Rab proteins by Legionella pneumophila effector proteins (PMID 22307087).
  - O-Phosphocholine-Rab1b-mantGppNHp + MICAL-3 => Enzyme-ligand complex